Cpxm2 (MGI:MGI:1926006)
Organism: Mus musculus
Type: Gene Ontology causal activity model

Annotated activities:
- Cpxm2 acts causally upstream of or within not proteolysis [direct assay: PMID 9809751]
- Cpxm2 has not carboxypeptidase activity [direct assay: PMID 9809751]
Other statements:
- Cpxm2 (located in not extracellular region) [direct assay: PMID 9809751]